CFHR2: pathway-derived functional interactions
Reactome functional interaction network. Organism: Homo sapiens.

CFHR2 is functionally linked, without direction, to [same complex, shared input] C3.